Disease: SEMD, Matrilin type
KEGG disease H00767
Category: Congenital malformation

SEMD, Matrilin type is a form of autosomal recessive spondyloepimetaphyseal dysplasia caused by homozygous mutation in matrilin 3, the extracellular matrix of cartilage. The phenotype is short-limb dwarfism. Several other skeletal changes such as lumbar lordosis and flat vertebral bodies characterize the disease.

Genes:
- MATN3 (matrilin 3)

Parent group:
- Spondyloepimetaphyseal dysplasia

Classification:
- Human diseases in ICD-11 classification > 20 Developmental anomalies > Multiple developmental anomalies or syndromes > LD24  Syndromes with skeletal anomalies as a major feature

Cross-references:
- ICD-11: LD24.3
- MeSH: C563869
- OMIM: 608728

References:
- Borochowitz ZU et al. Spondylo-epi-metaphyseal dysplasia (SEMD) matrilin 3 type: homozygote matrilin 3 mutation in a novel form of SEMD. J Med Genet 41:366-72 (2004) doi:10.1136/jmg.2003.013342
- Cormier-Daire V. Spondylo-epi-metaphyseal dysplasia. Best Pract Res Clin Rheumatol 22:33-44 (2008) doi:10.1016/j.berh.2007.12.009
